Text mining of the figure suggests these Homo sapiens genes: CD40, ARHGEF7, ASCC1, H3P40, RELA, IKBKG, KMT2A, TXN, MAP3K14, MAP4K4, FKBP4, GTF2H4, NFKB2, PMPCB, PSIP1, H3P42, RELB

Caption: Scheme illustrating the influence of ROS on the activation of the NF-κB signaling pathway. The nuclear factor κβ (NF-κB) family comprises five subunits, which are NF-κB1 (p105/p50), NF-κB2 (p100/p52), RelA (p65), RelB, and cREL. The canonical NF-κB pathway is primarily activated by proinflammatory receptor stimulation, such as the tumor necrosis factor (TNF) family. These receptors activate the canonical signaling cascade by activating the kinases IκB (IKK) complex composed of IKKα and IKKβ (catalytic kinases) and the regulatory subunit IKKγ (NF-κB essential modulator, NEMO). As a result of ubiquitination and proteasome degradation, the heterodimer p50/RelA is released, undergoes nucleocytoplasmic transport, binds to κB sites, and activates the transcription of the gene. Noncanonical NF-κB activation is associated with the inducible kinase NF-κB (NIK). The stabilization of NIK leads to further noncanonical signaling events. Phosphorylation of p100 by IKKα, followed by ubiquitination and proteasomal degradation, allowing the release of p52 and its partner for DNA binding in the nucleus. ROS = reactive oxygen species, P = phosphate group, IκB = inhibitory protein kappa B, Trx = thioredoxin-1
Paper: The Role of Exhaled Breath Condensate in Chronic Inflammatory and Neoplastic Diseases of the Respiratory Tract. Karolina Kita, et al. Int J Mol Sci. 2024 Jul;25(13). PMC11242091, F2
Pathway figure: Scheme illustrating the influence of ROS on the activation of the NFKB signaling pathway
